Review of the Potential Use of Pinene and Linalool as Terpene-Based Medicines for Brain Health: Discovering Novel Therapeutics in the Flavours and Fragrances of Cannabis
A Review of the Potential Use of Pinene and Linalool as Terpene-Based Medicines for Brain Health: Discovering Novel Therapeutics in the Flavours and Fragrances of Cannabis. Katrina Weston-Green, et al. Front Psychiatry. 2021;12:583211. PMC8426550, F2

Summary of the terpene and cannabinoid biosynthetic pathways in cannabis plants. The methylerythritol phosphate (MEP) pathway occurs in the plastid and generates isoprenoid pre-cursors, isopentenyl pyrophosphate (IPP), and dimethylallyl pyrophosphate (DMAPP) from pyruvate and glyceraldehyde-3-phosphate. IPP and DMAPP can be used to produce hemiterpenes and geranyl diphosphate (GPP), which can lead to monoterpene and diterpene synthesis. GPP combined with olivetolic acid generated from fatty acids initiates the cannabinoid biosynthesis pathway starting with the production of cannabigerolic acid (CBGA) and subsequent acidic cannabinoids, including cannabidiolic aicd (CBDA), cannabichromenic acid (CBCA), and tetrahydrocannabinolic acid (THCA), catalysed by respective cannabinoid synthase enzymes produced by the plant. A percentage of the native acidic cannabinoids metabolise through decarboxylation to yield non-acidic by-products, e.g., cannabidiol (CBD), cannabichromene (CBC), and tetrahydrocannabinol (THC); the latter of which can be further metabolised to cannabinol (CBN). The cytosolic mevalonate (MEV) pathway also produces DMAPP and IPP from acetoacetate-CoA-derived precursors to generate farnesyl diphosphate (FPP), which can be used to generate sesqui- and triterpenes. Terpenes can be converted to terpenoids via the P450 enzyme in the endoplasmic reticulum. The production of mono-, sesqui-, di-, and triterpenes involves reactions catalysed by a multitude of terpene synthase enzymes expressed by the plant to yield an abundance of different terpene compounds. Therefore, the cannabinoid and terpene profile of a cannabis plant is largely determined by the expression of its synthase enzymes. “Cannabis Leaves Weed Png” by Clipart.info is licenced under CC BY 4.0.
